Activation of PDCD1/PD-1 by PDCD1LG2 inhibits T-cell activation by promoting recruitment of PTPN11, leading to dephosphorylation of key TCR signaling molecules (Human).
Organism: Homo sapiens
Type: Gene Ontology causal activity model

Activities:
1. receptor ligand activity, enabled by PDCD1LG2 [direct assay: PMID 11224527]
   input: PDCD1 [PMID 11224527]
   occurs in: plasma membrane [PMID 15253154]
   part of: negative regulation of T cell receptor signaling pathway (part of negative regulation of T cell activation) [PMID 11224527]
   directly positively regulates (+) step 2 (FYN non-membrane spanning protein tyrosine kinase activity) [direct assay: PMID 11224527]

2. non-membrane spanning protein tyrosine kinase activity, enabled by FYN [direct assay: PMID 32184441]
   input: PDCD1 [PMID 32184441]
   part of: negative regulation of T cell receptor signaling pathway (part of negative regulation of T cell activation) [PMID 32184441]
   provides input for step 3 (PDCD1 transmembrane signaling receptor activity) [direct assay: PMID 32184441]

3. transmembrane signaling receptor activity, enabled by PDCD1 [direct assay: PMID 26602187]
   input: PTPN11 [PMID 32184441]
   occurs in: plasma membrane [PMID 30487606]
   part of: negative regulation of T cell receptor signaling pathway (part of negative regulation of T cell activation) [PMID 26602187]
   directly positively regulates (+) step 5 (PTPN11 non-membrane spanning protein tyrosine phosphatase activity) [direct assay: PMID 26602187]; step 4 (PTPN11 non-membrane spanning protein tyrosine phosphatase activity) [direct assay: PMID 26602187]

4. non-membrane spanning protein tyrosine phosphatase activity, enabled by PTPN11 [direct assay: PMID 32184441]
   input: CD247 [PMID 32184441]
   part of: negative regulation of T cell receptor signaling pathway (part of negative regulation of T cell activation) [PMID 32184441]
   directly negatively regulates (-) step 10 (CD247 protein-macromolecule adaptor activity) [direct assay: PMID 32184441]

5. non-membrane spanning protein tyrosine phosphatase activity, enabled by PTPN11 [direct assay: PMID 32184441]
   input: ZAP70 [PMID 32184441]
   part of: negative regulation of T cell receptor signaling pathway (part of negative regulation of T cell activation) [PMID 32184441]
   directly negatively regulates (-) step 11 (ZAP70 non-membrane spanning protein tyrosine kinase activity) [direct assay: PMID 32184441]

6. peptide antigen binding, enabled by MHC class II protein complex [direct assay: PMID 21502329]
   occurs in: plasma membrane (part of professional antigen presenting cell) [PMID 18305173]
   part of: antigen processing and presentation of exogenous peptide antigen via MHC class II [PMID 32341563]
   directly positively regulates (+) step 7 (alpha-beta T cell receptor complex MHC class II receptor activity) [direct assay: PMID 21502329]

7. MHC class II receptor activity, enabled by alpha-beta T cell receptor complex (made of CD247, CD3D, CD3E, CD3G, TRAC, TRB) [direct assay: PMID 1323144]
   occurs in: plasma membrane (part of T cell) [PMID 11390434]
   part of: T cell receptor signaling pathway [PMID 1323144]
   directly positively regulates (+) step 8 (CD4 coreceptor activity) [direct assay: PMID 1323144]

8. coreceptor activity, enabled by CD4 [direct assay: PMID 2823150]
   input: LCK [PMID 12517957]
   occurs in: plasma membrane (part of CD4-positive, alpha-beta T cell) [PMID 19333378, PMID 2823150]
   part of: T cell receptor signaling pathway [PMID 2823150]
   directly positively regulates (+) step 9 (LCK protein tyrosine kinase activity) [direct assay: PMID 2823150]

9. protein tyrosine kinase activity, enabled by LCK [direct assay: PMID 2470098]
   input: CD247 [PMID 2470098]
   occurs in: plasma membrane (part of CD4-positive, alpha-beta T cell) [PMID 12218089]
   part of: T cell receptor signaling pathway [PMID 2470098]
   directly positively regulates (+) step 10 (CD247 protein-macromolecule adaptor activity) [direct assay: PMID 2470098]

10. protein-macromolecule adaptor activity, enabled by CD247 [direct assay: PMID 7509083]
   input: ZAP70 [PMID 7509083]
   occurs in: plasma membrane (part of CD4-positive, alpha-beta T cell) [PMID 2532305]
   part of: T cell receptor signaling pathway [PMID 7509083]
   directly positively regulates (+) step 11 (ZAP70 non-membrane spanning protein tyrosine kinase activity) [direct assay: PMID 7509083]

11. non-membrane spanning protein tyrosine kinase activity, enabled by ZAP70 [direct assay: PMID 12447358]
   occurs in: plasma membrane (part of CD4-positive, alpha-beta T cell) [PMID 9813084]
   part of: T cell receptor signaling pathway [PMID 11368773, PMID 25907557]

Gene products: CD247, CD3D, CD3E, CD3G, CD4, FYN, LCK, PDCD1, PDCD1LG2, PTPN11, TRAC, TRB, ZAP70